Relations of Homo sapiens TESK1 in PhosphoSitePlus, through Pathway Commons

TESK1 controls phosphorylation of CFL1 [PMID 8824278, 10436159, 10644754, 11171090, 11276226, 11294912 and 102 more].